MNXR170415: reaction in the MetaNetX namespace

Reaction: H(+) (MNXM1) + CoA (MNXM727276) + (3E,5Z)-dodecadienoate (MNXM745533) = (3E,5Z)-dodecadienoyl-CoA (MNXM745532) + H2O (WATER)
Mass and charge balanced.
Compounds:
- H(+) (MNXM1; mnx:PROTON), H, charge 1, SMILES [H+]
- CoA (MNXM727276; chebi:57287), C21H32N7O16P3S, charge -4, SMILES CC(C)(COP(=O)([O-])OP(=O)([O-])OC[C@H]1O[C@@H](N2C=NC3=C2N=CN=C3N)[C@H](O)[C@@H]1OP(=O)([O-])[O-])[C@@H](O)C(=O)NCCC(=O)NCCS
- (3E,5Z)-dodecadienoate (MNXM745533; chebi:138569), C12H19O2, charge -1, SMILES CCCCCC/C=C\C=C\CC(=O)[O-]
- (3E,5Z)-dodecadienoyl-CoA (MNXM745532; chebi:138558), C33H50N7O17P3S, charge -4, SMILES CCCCCC/C=C\C=C\CC(=O)SCCNC(=O)CCNC(=O)[C@H](O)C(C)(C)COP(=O)([O-])OP(=O)([O-])OC[C@H]1O[C@@H](N2C=NC3=C2N=CN=C3N)[C@H](O)[C@@H]1OP(=O)([O-])[O-]
- H2O (WATER; mnx:WATER), H2O, charge 0, SMILES [H]O[H]

The same reaction in each source database:
- Rhea 55048: (3E,5Z)-dodecadienoyl-CoA + H2O = (3E,5Z)-dodecadienoate + CoA + H(+)
